Organism: Homo sapiens
Source: DisGeNet, disease

Members (4):
CAMKMT, PPM1B, PREPL, SLC3A1

Category: 2p21 microdeletion syndrome